PDH-E1 ALPHA, pyruvate dehydrogenase E1 alpha subunit (Arabidopsis thaliana)

Lipid-related gene in the LIPID MAPS Proteome Database (LMP011228). Gene ID 839429. UniProt O24457.

Synonyms: pyruvate dehydrogenase E1 alpha; T25K16.8; T25K16_8
Alternate names: pyruvate dehydrogenase E1 alpha subunit
EC Number: 1.2.4.1
Summary: pyruvate dehydrogenase E1 alpha subunit
Catalytic Activity: Pyruvate + [dihydrolipoyllysine-residue acetyltransferase] lipoyllysine = [dihydrolipoyllysine-residue acetyltransferase] S-acetyldihydrolipoyllysine + CO(2).
Cofactor: Name=thiamine diphosphate; Xref=ChEBI:CHEBI:58937; Evidence={ECO:0000250};
Function: The pyruvate dehydrogenase complex catalyzes the overall conversion of pyruvate to acetyl-CoA and CO(2). It contains multiple copies of three enzymatic components: pyruvate dehydrogenase (E1), dihydrolipoamide acetyltransferase (E2) and lipoamide dehydrogenase (E3) (By similarity). {ECO:0000250}.
Subcellular Location: Plastid, chloroplast {ECO:0000305}.
Subunit: Tetramer of 2 alpha and 2 beta subunits. {ECO:0000250}.
KEGG pathways: Carbon metabolism; Citrate cycle (TCA cycle); Glycolysis / Gluconeogenesis
GO function: pyruvate dehydrogenase (acetyl-transferring) activity (IEA)
GO process: glycolytic process (IEA)
GO component: chloroplast (IDA); chloroplast envelope (IDA); chloroplast stroma (IDA)
Domains: Dehydrogenase, E1 component; Pyruvate dehydrogenase (acetyl-transferring) E1 component, alpha subunit, subgroup y; Thiamin diphosphate-binding fold